The Antimicrobial Pore-forming Pandinin (Pin) Family (TC 1.C.124)

Transporter Classification Database family. Class 1: Channels/Pores; subclass 1.C: Pore-Forming Toxins (Proteins and Peptides). Superfamily: Cecropin Superfamily. 7 transport systems.

1.C.124.1.1  Pandinin2 of 24 aas and 1 TMS. Forms pores and disrupts membranes of bacteria and fungi (Rodríguez et al. 2014).
  Example: Pandinin-2 of Pandinus imperator
  Substrates: protein polypeptide chain
  Protein: P83240 - Pandinin-2 - Pandinus imperator (Emperor scorpion) - Secreted

1.C.124.1.2  Heterin-1 of 43 aas and 1 TMS. Heterin-1 possesses potent activities against both Gram-positive and Gram-negative bacteria. Among the tested bacterial species, Heterin-1 is the most active against Bacillus megaterium and Micrococcus luteus with MICs of 4.0 μM for both (Wu et al. 2014).
  Example: Heterin-1 of Heterometrus spinifer (Asia giant forest scorpion) (Malaysian black scorpion)
  Protein: AGK88595 - AGK88595.1 heterin 2 - Heterometrus spinifer - 1 TMS

1.C.124.1.3  Venom toxin of 73 aas and 1 TMS.
  Example: Venom toxin of Hemiscorpius lepturus (scorpion)
  Protein: API81363.1 - venom toxin - Hemiscorpius lepturus - 1 TMS

1.C.124.1.4  Scorpion toxin, OcyC3, of 75 aas and 1 TMS. Also called antimicrobial peptide NDBP 4.1.
  Example: OcyC3 of Opisthacanthus cayaporum (South American scorpion)
  Protein: C5J888 - OcyC3 - Opisthacanthus cayaporum (South American scorpion) - 1 TMS - Secreted

1.C.124.1.5  Ponericin-W5 of 24 aas and 1 TMS. Has a broad spectrum of activities against both Gram-positive and Gram-negative bacteria as well as Saccharomyces cerevisiae. It also has insecticidal and hemolytic activities (Orivel et al. 2001).
  Example: Ponericin-W5 of Pachycondyla goeldii (Ponerine ant)
  Protein: P82427 - M-poneritoxin-Ng1e - Neoponera goeldii (Ponerine ant) (Pachycondyla goeldii) - 1 TMS - Secreted

1.C.124.1.6  Antimicrobial peptide, AMP, of 76 aas and 1 N-terminal TMS. It is similar to a characterized AMP that forms toroidal pores, reported by Bertelsen et al. 2023.
  Example: AMP of Pandinus cavimanus (Tanzanian red clawed scorpion)
  Protein: AEX09222.1 - antimicrobial peptide putative - Pandinus cavimanus - 1 TMS

1.C.124.2.1  Pandinin 1, Pin1, of 44 aas and 0 TMSs. Pin1 is located at the membrane-water interface, approximately parallel to the bilayer surface. Solid-state NMR results correlated well with the observed biological activity of pin1 in red blood cells and bacteria (Nomura et al. 2005). Pin-1 and Pin-2 are not demonstrably homologous. However, Pin1 shows 30% identity with a central part of 1.C.17.2.2.
  Example: Pin-1 of Pandinus imperator
  Protein: P83239 - Pandinin-1 - Pandinus imperator (Emperor scorpion) - Secreted